plekha7a (ZFIN:ZDB-GENE-050419-75)
GO-CAM causal activity model. Organism: Danio rerio.

Annotated activities:
- plekha7a acts causally upstream of or within regulation of heart contraction [mutant phenotype: PMID 21628396]
- plekha7a acts causally upstream of or within cardiac muscle cell differentiation [mutant phenotype: PMID 21628396]